Organism: Homo sapiens

Regulation collected from pathway and interaction resources:
PTGS2 (Prostaglandin G/H synthase 2) activates [this gene product] [SIGNOR; PMID 22225874]
Signalling regulators without a cited paper, each activates [this gene product]: ATF2, MAPK9, NFKB1 [Cui2007, Wang]; CD28, CDH1, CSF1, DHX9, FOS, GATA3, IFNA1, IFNG, IL13, IL2, IL3, JUN, JUNB, MAF, MOG, NFATC1, NOTCH1, NPY, RBPJ, SNAI1, SND1, STAT5A, STAT5B, VCAM1 [Wang]
Signalling regulators without a cited paper, each inhibits [this gene product]: BCL6, CR2, ICAM1, NFATC2, NFATC3, NR3C1, PPARG, PTPN1, PTPRC, RNF128, SOCS1, SOCS5, STAT6, TGFB2 [Wang]
Signalling regulators without a cited paper, each activates (majority of sources) or inhibits [this gene product]: NFKBIA [Cui2007, Wang]
STAT6 (Signal transducer and activator of transcription 6) induces transcription of [this gene product] [CytReg, ExTRI, KEGG, TRRUST, DoRothEA confidence A; PMID 10364072, 10369418, 10373589, 10528163, 10820389, 10982806, 11150515, 11544308, 11687571, 12082548, 12138096, 12218118, 12244176, 12605697, 12776189, 12778491, 14993689, 15695802, 15728480, 15922518, 16084752, 16647686, 16914450, 17041005, 17433443, 17645498, 17878383, 18400747, 19419769, 19604304, 20214667, 20225206, 20620946, 20828825, 20980261, 21081493, 21751242, 21949021, 22226123, 23727894, 23913966, 25037220, 8624821, 8760793, 8816495, 9110977, 9199300, 9295035, 9317131, 9647237, 9786931, 9845517]
NFATC2 (Nuclear factor of activated T-cells, cytoplasmic 2) induces transcription of [this gene product] [CytReg, ExTRI, IntAct, KEGG, NTNU.Curated, PAZAR, SIGNOR, TFactS, DoRothEA confidence A; PMID 10069428, 10772943, 10894164, 11687571, 11781715, 11956291, 12218118, 12355451, 12594266, 15048722, 15539155, 15684054, 17645498, 18217957, 18962896, 19915002, 21799768, 22226971, 23612709, 25037220, 7989759, 8284217, 8524816, 8668213, 9133600, 9310836, 9430230, 9845517, 9916709]
GATA3 (Trans-acting T-cell-specific transcription factor GATA-3) induces transcription of [this gene product] [CytReg, ExTRI, KEGG, SIGNOR, TRRUST, DoRothEA confidence A; PMID 10894164, 11093124, 11336690, 11893731, 12876556, 15832295, 15941711, 16266280, 16498264, 17277157, 17658278, 18167455, 19881507, 20636338, 21131966, 21536806, 21989417, 22039304, 22226971, 23232398, 25037220, 25861992, 26840450, 9442389, 9780145, 9780146, 9846495]
FOSB+JUN complex induces transcription of [this gene product] [CytReg, ExTRI, SIGNOR, TFactS, TRRUST; PMID 10772943, 10779330, 11222507, 11342636, 12207324, 12594266, 12905482, 15048722, 15546613, 16108819, 16169028, 16284246, 16448625, 18768853, 21454593, 21799768, 21989417, 25861992, 7665092, 7749982, 9133600, 9310836, 9704637, 9889198]
FOSB+JUNB complex induces transcription of [this gene product] [CytReg, ExTRI, SIGNOR, TFactS, TRRUST; PMID 10772943, 10779330, 11222507, 11342636, 12207324, 12594266, 12905482, 15048722, 15546613, 16108819, 16169028, 16284246, 16448625, 18768853, 21454593, 21799768, 21989417, 25861992, 7665092, 7749982, 9133600, 9310836, 9704637, 9889198]
FOSB+JUND complex induces transcription of [this gene product] [CytReg, ExTRI, SIGNOR, TFactS, TRRUST; PMID 10772943, 10779330, 11222507, 11342636, 12207324, 12594266, 12905482, 15048722, 15546613, 16108819, 16169028, 16284246, 16448625, 18768853, 21454593, 21799768, 21989417, 25861992, 7665092, 7749982, 9133600, 9310836, 9704637, 9889198]
FOSL1+JUN complex induces transcription of [this gene product] [CytReg, ExTRI, SIGNOR, TFactS, TRRUST; PMID 10772943, 10779330, 11222507, 11342636, 12207324, 12594266, 12905482, 15048722, 15546613, 16108819, 16169028, 16284246, 16448625, 18768853, 21454593, 21799768, 21989417, 25861992, 7665092, 7749982, 9133600, 9310836, 9704637, 9889198]
FOSL1+JUNB complex induces transcription of [this gene product] [CytReg, ExTRI, SIGNOR, TFactS, TRRUST; PMID 10772943, 10779330, 11222507, 11342636, 12207324, 12594266, 12905482, 15048722, 15546613, 16108819, 16169028, 16284246, 16448625, 18768853, 21454593, 21799768, 21989417, 25861992, 7665092, 7749982, 9133600, 9310836, 9704637, 9889198]
FOSL1+JUND complex induces transcription of [this gene product] [CytReg, ExTRI, SIGNOR, TFactS, TRRUST; PMID 10772943, 10779330, 11222507, 11342636, 12207324, 12594266, 12905482, 15048722, 15546613, 16108819, 16169028, 16284246, 16448625, 18768853, 21454593, 21799768, 21989417, 25861992, 7665092, 7749982, 9133600, 9310836, 9704637, 9889198]
FOSL2+JUN complex induces transcription of [this gene product] [CytReg, ExTRI, SIGNOR, TFactS, TRRUST; PMID 10772943, 10779330, 11222507, 11342636, 12207324, 12594266, 12905482, 15048722, 15546613, 16108819, 16169028, 16284246, 16448625, 18768853, 21454593, 21799768, 21989417, 25861992, 7665092, 7749982, 9133600, 9310836, 9704637, 9889198]
FOSL2+JUNB complex induces transcription of [this gene product] [CytReg, ExTRI, SIGNOR, TFactS, TRRUST; PMID 10772943, 10779330, 11222507, 11342636, 12207324, 12594266, 12905482, 15048722, 15546613, 16108819, 16169028, 16284246, 16448625, 18768853, 21454593, 21799768, 21989417, 25861992, 7665092, 7749982, 9133600, 9310836, 9704637, 9889198]
FOSL2+JUND complex induces transcription of [this gene product] [CytReg, ExTRI, SIGNOR, TFactS, TRRUST; PMID 10772943, 10779330, 11222507, 11342636, 12207324, 12594266, 12905482, 15048722, 15546613, 16108819, 16169028, 16284246, 16448625, 18768853, 21454593, 21799768, 21989417, 25861992, 7665092, 7749982, 9133600, 9310836, 9704637, 9889198]
FOS+JUN complex induces transcription of [this gene product] [CytReg, ExTRI, SIGNOR, TFactS, TRRUST; PMID 10772943, 10779330, 11222507, 11342636, 12207324, 12594266, 12905482, 15048722, 15546613, 16108819, 16169028, 16284246, 16448625, 18768853, 21454593, 21799768, 21989417, 25861992, 7665092, 7749982, 9133600, 9310836, 9704637, 9889198]
FOS+JUNB complex induces transcription of [this gene product] [CytReg, ExTRI, SIGNOR, TFactS, TRRUST; PMID 10772943, 10779330, 11222507, 11342636, 12207324, 12594266, 12905482, 15048722, 15546613, 16108819, 16169028, 16284246, 16448625, 18768853, 21454593, 21799768, 21989417, 25861992, 7665092, 7749982, 9133600, 9310836, 9704637, 9889198]
FOS+JUND complex induces transcription of [this gene product] [CytReg, ExTRI, SIGNOR, TFactS, TRRUST; PMID 10772943, 10779330, 11222507, 11342636, 12207324, 12594266, 12905482, 15048722, 15546613, 16108819, 16169028, 16284246, 16448625, 18768853, 21454593, 21799768, 21989417, 25861992, 7665092, 7749982, 9133600, 9310836, 9704637, 9889198]
JUN complex induces transcription of [this gene product] [CytReg, ExTRI, SIGNOR, TFactS, TRRUST; PMID 10772943, 10779330, 11222507, 11342636, 12207324, 12594266, 12905482, 15048722, 15546613, 16108819, 16169028, 16284246, 16448625, 18768853, 21454593, 21799768, 21989417, 25861992, 7665092, 7749982, 9133600, 9310836, 9704637, 9889198]
JUNB complex induces transcription of [this gene product] [CytReg, ExTRI, SIGNOR, TFactS, TRRUST; PMID 10772943, 10779330, 11222507, 11342636, 12207324, 12594266, 12905482, 15048722, 15546613, 16108819, 16169028, 16284246, 16448625, 18768853, 21454593, 21799768, 21989417, 25861992, 7665092, 7749982, 9133600, 9310836, 9704637, 9889198]
JUNB+JUND complex induces transcription of [this gene product] [CytReg, ExTRI, SIGNOR, TFactS, TRRUST; PMID 10772943, 10779330, 11222507, 11342636, 12207324, 12594266, 12905482, 15048722, 15546613, 16108819, 16169028, 16284246, 16448625, 18768853, 21454593, 21799768, 21989417, 25861992, 7665092, 7749982, 9133600, 9310836, 9704637, 9889198]
JUND complex induces transcription of [this gene product] [CytReg, ExTRI, SIGNOR, TFactS, TRRUST; PMID 10772943, 10779330, 11222507, 11342636, 12207324, 12594266, 12905482, 15048722, 15546613, 16108819, 16169028, 16284246, 16448625, 18768853, 21454593, 21799768, 21989417, 25861992, 7665092, 7749982, 9133600, 9310836, 9704637, 9889198]
JUN+JUNB complex induces transcription of [this gene product] [CytReg, ExTRI, SIGNOR, TFactS, TRRUST; PMID 10772943, 10779330, 11222507, 11342636, 12207324, 12594266, 12905482, 15048722, 15546613, 16108819, 16169028, 16284246, 16448625, 18768853, 21454593, 21799768, 21989417, 25861992, 7665092, 7749982, 9133600, 9310836, 9704637, 9889198]
JUN+JUND complex induces transcription of [this gene product] [CytReg, ExTRI, SIGNOR, TFactS, TRRUST; PMID 10772943, 10779330, 11222507, 11342636, 12207324, 12594266, 12905482, 15048722, 15546613, 16108819, 16169028, 16284246, 16448625, 18768853, 21454593, 21799768, 21989417, 25861992, 7665092, 7749982, 9133600, 9310836, 9704637, 9889198]
MAF (Transcription factor Maf) induces transcription of [this gene product] [CytReg, ExTRI, KEGG, Pavlidis2021, TRRUST, DoRothEA confidence A; PMID 11956291, 14688382, 15495158, 15728480, 15832295, 16498264, 17057718, 17507085, 18167455, 19348920, 19553542, 22798672, 24821970, 25037220, 26278622, 8674125, 9442389, 9686601, 9815263, 9889198]
NFATC1 (Nuclear factor of activated T-cells, cytoplasmic 1) induces transcription of [this gene product] [CytReg, ExTRI, KEGG, NTNU.Curated, SIGNOR; PMID 10623828, 11781715, 12355451, 12374808, 12594266, 15048722, 15539155, 19915002, 21398617, 21989417, 25037220, 8083467, 8336717, 8668213, 9133600, 9200436, 9310836]
NFKB1 complex induces transcription of [this gene product] [CytReg, ExTRI, GEREDB, TFactS, TRRUST; PMID 12516545, 14688382, 15048722, 16004996, 17878383, 19915002, 20139176, 21989417, 22875803, 25037220, 8083467, 8135784, 8524816, 9042660, 9155642]
NFKB1+NFKB2 complex induces transcription of [this gene product] [CytReg, ExTRI, GEREDB, TFactS, TRRUST; PMID 12516545, 14688382, 15048722, 16004996, 17878383, 19915002, 20139176, 21989417, 22875803, 25037220, 8083467, 8135784, 8524816, 9042660, 9155642]
NFKB1+REL complex induces transcription of [this gene product] [CytReg, ExTRI, GEREDB, TFactS, TRRUST; PMID 12516545, 14688382, 15048722, 16004996, 17878383, 19915002, 20139176, 21989417, 22875803, 25037220, 8083467, 8135784, 8524816, 9042660, 9155642]
NFKB1+RELA complex induces transcription of [this gene product] [CytReg, ExTRI, GEREDB, TFactS, TRRUST; PMID 12516545, 14688382, 15048722, 16004996, 17878383, 19915002, 20139176, 21989417, 22875803, 25037220, 8083467, 8135784, 8524816, 9042660, 9155642]
NFKB1+RELB complex induces transcription of [this gene product] [CytReg, ExTRI, GEREDB, TFactS, TRRUST; PMID 12516545, 14688382, 15048722, 16004996, 17878383, 19915002, 20139176, 21989417, 22875803, 25037220, 8083467, 8135784, 8524816, 9042660, 9155642]
NFKB2 complex induces transcription of [this gene product] [CytReg, ExTRI, GEREDB, TFactS, TRRUST; PMID 12516545, 14688382, 15048722, 16004996, 17878383, 19915002, 20139176, 21989417, 22875803, 25037220, 8083467, 8135784, 8524816, 9042660, 9155642]
NFKB2+REL complex induces transcription of [this gene product] [CytReg, ExTRI, GEREDB, TFactS, TRRUST; PMID 12516545, 14688382, 15048722, 16004996, 17878383, 19915002, 20139176, 21989417, 22875803, 25037220, 8083467, 8135784, 8524816, 9042660, 9155642]
NFKB2+RELA complex induces transcription of [this gene product] [CytReg, ExTRI, GEREDB, TFactS, TRRUST; PMID 12516545, 14688382, 15048722, 16004996, 17878383, 19915002, 20139176, 21989417, 22875803, 25037220, 8083467, 8135784, 8524816, 9042660, 9155642]
NFKB2+RELB complex induces transcription of [this gene product] [CytReg, ExTRI, GEREDB, TFactS, TRRUST; PMID 12516545, 14688382, 15048722, 16004996, 17878383, 19915002, 20139176, 21989417, 22875803, 25037220, 8083467, 8135784, 8524816, 9042660, 9155642]
REL complex induces transcription of [this gene product] [CytReg, ExTRI, GEREDB, TFactS, TRRUST; PMID 12516545, 14688382, 15048722, 16004996, 17878383, 19915002, 20139176, 21989417, 22875803, 25037220, 8083467, 8135784, 8524816, 9042660, 9155642]
RELA complex induces transcription of [this gene product] [CytReg, ExTRI, GEREDB, TFactS, TRRUST; PMID 12516545, 14688382, 15048722, 16004996, 17878383, 19915002, 20139176, 21989417, 22875803, 25037220, 8083467, 8135784, 8524816, 9042660, 9155642]
RELA+RELB complex induces transcription of [this gene product] [CytReg, ExTRI, GEREDB, TFactS, TRRUST; PMID 12516545, 14688382, 15048722, 16004996, 17878383, 19915002, 20139176, 21989417, 22875803, 25037220, 8083467, 8135784, 8524816, 9042660, 9155642]
RELB complex induces transcription of [this gene product] [CytReg, ExTRI, GEREDB, TFactS, TRRUST; PMID 12516545, 14688382, 15048722, 16004996, 17878383, 19915002, 20139176, 21989417, 22875803, 25037220, 8083467, 8135784, 8524816, 9042660, 9155642]
REL+RELA complex induces transcription of [this gene product] [CytReg, ExTRI, GEREDB, TFactS, TRRUST; PMID 12516545, 14688382, 15048722, 16004996, 17878383, 19915002, 20139176, 21989417, 22875803, 25037220, 8083467, 8135784, 8524816, 9042660, 9155642]
REL+RELB complex induces transcription of [this gene product] [CytReg, ExTRI, GEREDB, TFactS, TRRUST; PMID 12516545, 14688382, 15048722, 16004996, 17878383, 19915002, 20139176, 21989417, 22875803, 25037220, 8083467, 8135784, 8524816, 9042660, 9155642]
TBX21 (T-box transcription factor TBX21) activates (majority of sources) or inhibits [this gene product] [CytReg, ExTRI, KEGG, NTNU.Curated, SIGNOR, TRRUST, DoRothEA confidence A; PMID 15684054, 16473879, 17195845, 17541280, 18504404, 18819071, 19348920, 20193034, 21983879, 22521571, 23232398, 23768572]
CEBPB (CCAAT/enhancer-binding protein beta) induces transcription of [this gene product] [CytReg, ExTRI, RegNetwork, TRED, TRRUST, DoRothEA confidence A; PMID 11009091, 12516545, 15048722, 15922518, 16585579, 19915002, 23913966, 7594540, 8709636, 9442389]
RELA (Transcription factor p65) induces transcription of [this gene product] [CytReg, ExTRI, GEREDB, KEGG, RegNetwork, TFactS, TRED, TRRUST, DoRothEA confidence A; PMID 12516545, 14688382, 15048722, 19915002, 20139176, 21989417, 25037220, 8083467, 8135784, 8524816]
JUN (Transcription factor Jun) induces transcription of [this gene product] [CytReg, ExTRI, KEGG, TFactS; PMID 10772943, 12594266, 15546613, 21454593, 21989417, 8996240, 9133600, 9310836, 9889198]
IRF4 (Interferon regulatory factor 4) induces transcription of [this gene product] [CytReg, ExTRI, GEREDB, IntAct, Pavlidis2021, SIGNOR; PMID 11956291, 12374808, 19592658, 21890374, 21957289, 26278622]
JUNB (Transcription factor JunB) induces transcription of [this gene product] [CytReg, ExTRI, SIGNOR, TRRUST, DoRothEA confidence D; PMID 18424718, 19881507, 21454593, 21799768, 25861992, 9889198]
NFKB1 (Nuclear factor NF-kappa-B p105 subunit) induces transcription of [this gene product] [CytReg, ExTRI, KEGG, RegNetwork, TFactS, TRED, TRRUST, DoRothEA confidence A; PMID 12516545, 14688382, 7807002, 8083467, 8135784, 8524816]
FOXP3 (Forkhead box protein P3) induces transcription of [this gene product] [ExTRI, GEREDB, HTRIdb, NTNU.Curated; PMID 18374871, 18395799, 19775525, 20573297, 20554955]
BCL6 (B-cell lymphoma 6 protein) induces transcription of [this gene product] [CytReg, ExTRI; PMID 10490661, 11374866, 12097386, 9110977]
POU2F1 (POU domain, class 2, transcription factor 1) activates (majority of sources) or inhibits [this gene product] [CytReg, ExTRI, GEREDB, NTNU.Curated, RegNetwork, SIGNOR, TRED, TRRUST, DoRothEA confidence A; PMID 11781715, 19804407, 26840450, 7989759]
STAT5A (Signal transducer and activator of transcription 5A) induces transcription of [this gene product] [CytReg, ExTRI, KEGG; PMID 10421786, 17041005, 18820682, 23727894]
EZH2 (Histone-lysine N-methyltransferase EZH2) induces transcription of [this gene product] [CytReg; PMID 16009709, 21624129, 24108699]
FOS (Protein c-Fos) induces transcription of [this gene product] [CytReg, KEGG; PMID 10772943, 7665092, 9133600]
IRF1 (Interferon regulatory factor 1) induces transcription of [this gene product] [CytReg, ExTRI, TFe, DoRothEA confidence A; PMID 12479817, 19556165, 25280793]
POU2F2 (POU domain, class 2, transcription factor 2) induces transcription of [this gene product] [CytReg, ExTRI, GEREDB, NTNU.Curated, RegNetwork, TRED, DoRothEA confidence D; PMID 11781715, 26840450, 7989759]
SPI1 (Transcription factor PU.1) induces transcription of [this gene product] [CytReg, ExTRI; PMID 11150515, 19592658, 21957289]
AR (Androgen receptor) induces transcription of [this gene product] [ExTRI, HTRIdb; PMID 23554843, 20610535]
CEBPG (CCAAT/enhancer-binding protein gamma) induces transcription of [this gene product] [CytReg, ExTRI, RegNetwork, TRED, DoRothEA confidence D; PMID 11009091, 7665092]
CIITA (MHC class II transactivator) inhibits (majority of sources) or activates [this gene product] [SIGNOR, TRRUST; PMID 10946277, 17645498]
EGR1 (Early growth response protein 1) induces transcription of [this gene product] [CytReg, ExTRI, PAZAR, DoRothEA confidence D; PMID 19915002, 21841136]
GATA1 (Erythroid transcription factor) induces transcription of [this gene product] [CytReg; PMID 15739164, 21454593]
GATA2 (Endothelial transcription factor GATA-2) induces transcription of [this gene product] [CytReg; PMID 15739164, 21454593]
IRF2 (Interferon regulatory factor 2) induces transcription of [this gene product] [CytReg, ExTRI, JASPAR, TRRUST, DoRothEA confidence C; PMID 12479817, 7930616]
NFAM1 (NFAT activation molecule 1) regulates transcription of [this gene product] [PAZAR; PMID 10772943, 9310836]
PPARG (Peroxisome proliferator-activated receptor gamma) induces transcription of [this gene product] [CytReg, ExTRI, GEREDB, NTNU.Curated; PMID 14573767, 19217272]
REL (Proto-oncogene c-Rel) induces transcription of [this gene product] [CytReg, ExTRI; PMID 15048722, 21890374]
RUNX1 (Runt-related transcription factor 1) induces transcription of [this gene product] [CytReg, GEREDB; PMID 17195845, 19689732]
RUNX3 (Runt-related transcription factor 3) represses transcription of [this gene product] [CytReg, ExTRI, GEREDB, NTNU.Curated; PMID 17195845, 19338776]
SATB1 (DNA-binding protein SATB1) induces transcription of [this gene product] [CytReg, ExTRI, GEREDB, TRRUST, DoRothEA confidence D; PMID 17057718, 21799768]
STAT5B (Signal transducer and activator of transcription 5B) induces transcription of [this gene product] [CytReg, ExTRI; PMID 10421786, 18820682]
YY1 (Transcriptional repressor protein YY1) induces transcription of [this gene product] [CytReg, ExTRI, NTNU.Curated, TRRUST, DoRothEA confidence D; PMID 11687571, 21989417]
AHR (Aryl hydrocarbon receptor) induces transcription of [this gene product] [CytReg; PMID 27888289]
BATF (Basic leucine zipper transcriptional factor ATF-like) induces transcription of [this gene product] [Pavlidis2021; PMID 26278622]
BCL6B (B-cell CLL/lymphoma 6 member B protein) induces transcription of [this gene product] [CytReg; PMID 11374866]
CEBPA (CCAAT/enhancer-binding protein alpha) induces transcription of [this gene product] [CytReg, ExTRI, NTNU.Curated, PAZAR, RegNetwork, TFactS, TRED, DoRothEA confidence A; PMID 21454593]
CREBBP (Histone lysine acetyltransferase CREBBP) induces transcription of [this gene product] [TRRUST; PMID 10946277]
CREM (cAMP-responsive element modulator) induces transcription of [this gene product] [CytReg; PMID 9545284]
CTCF (Transcriptional repressor CTCF) induces transcription of [this gene product] [CytReg, ExTRI, PAZAR, DoRothEA confidence D; PMID 19124743]
EGR2 (E3 SUMO-protein ligase EGR2) induces transcription of [this gene product] [CytReg; PMID 19915002]
EGR3 (Early growth response protein 3) induces transcription of [this gene product] [CytReg; PMID 19915002]
ETS1 (Protein C-ets-1) induces transcription of [this gene product] [CytReg, PAZAR, DoRothEA confidence D; PMID 25861992]
IKZF1 (DNA-binding protein Ikaros) induces transcription of [this gene product] [CytReg; PMID 19828627]
LBP (Lipopolysaccharide-binding protein) regulates transcription of [this gene product] [PAZAR; PMID 10973979]
LEF1 (Lymphoid enhancer-binding factor 1) induces transcription of [this gene product] [CytReg, ExTRI, NTNU.Curated, Pavlidis2021, SIGNOR; PMID 18579517]
MAFK (Transcription factor MafK) induces transcription of [this gene product] [CytReg; PMID 11737266]
MYB (Transcriptional activator Myb) induces transcription of [this gene product] [CytReg; PMID 22039304]
NFYA (Nuclear transcription factor Y subunit alpha) induces transcription of [this gene product] [CytReg; PMID 7930616]
NFYB (Nuclear transcription factor Y subunit beta) represses transcription of [this gene product] [CytReg; PMID 7930616]
NR3C1 (Glucocorticoid receptor) induces transcription of [this gene product] [CytReg; PMID 10623828]
SPIC (Transcription factor Spi-C) induces transcription of [this gene product] [ExTRI, TRRUST, DoRothEA confidence D; PMID 16647686]
STAT3 (Signal transducer and activator of transcription 3) represses transcription of [this gene product] [CytReg; PMID 21398617]
TP53 (Cellular tumor antigen p53) represses transcription of [this gene product] [ExTRI, GEREDB, NTNU.Curated, RegNetwork, TRED, DoRothEA confidence D; PMID 8877730]
Binding partners, no direction known: KITLG [KEGG]

Intercellular roles and location: extracellular, ligand, secreted
SIGNOR pathways: Macrophage polarization; Multiple sclerosis
NetPath pathways: [this gene product] (IL-4)
SignaLink pathways: JAK/STAT

Target: IL4
Identifier: P05112
Protein name: Interleukin-4